Curated chemical-gene interactions, Comparative Toxicogenomics Database
Organism: Chlorocebus aethiops

The compound results in increased activity of protein:
- NR1I2 (PMID 15710363)

Compound: Pregnenolone Carbonitrile (MeSH D011285)
